Ligand: Sftpd
Organism: Mus musculus
Protein name: Pulmonary surfactant-associated protein D

Receptors in cell-cell communication lists:
Ly96 (Lymphocyte antigen 96): listed by Cain 2020, CellTalkDB, ConnectomeDB2025, LIANA mouse consensus, OmniPath ligrecextra, Skelly 2018; inferred from the human pair; PMID 22675254, 18991397, 18990700
Tlr4 (Toll-like receptor 4): listed by Cain 2020, CellTalkDB, ConnectomeDB2025, LIANA mouse consensus, OmniPath ligrecextra, Skelly 2018; inferred from the human pair; PMID 22675254, 16834340, 18990700
Sirpa (Tyrosine-protein phosphatase non-receptor type substrate 1): listed by CellTalkDB, ConnectomeDB2025, LIANA mouse consensus; inferred from the human pair; PMID 18420961, 14531999, 22511785
Lair1 (Leukocyte-associated immunoglobulin-like receptor 1): listed by ConnectomeDB2025, LIANA mouse consensus; inferred from the human pair; PMID 24585933
Adgre5 (Adhesion G protein-coupled receptor E5): listed by CellChatDB v2; ADGRE signalling; cell-cell contact; PMID 31462748
Lrp1 (Prolow-density lipoprotein receptor-related protein 1): listed by ConnectomeDB2025; inferred from the human pair; PMID 14531999
Oscar (Osteoclast-associated immunoglobulin-like receptor): listed by ConnectomeDB2025; inferred from the human pair; PMID 25716998
Tlr2 (Toll-like receptor 2): listed by ConnectomeDB2025; inferred from the human pair; PMID 16834340